Relations of Homo sapiens SACM1L in HumanCyc, through Pathway Commons
The pairs below are inferred automatically from reactions and complexes. Any citations are for those, not for the pair itself.

SACM1L catalyses a step that precedes the step catalysed by OC90 [PMID 14527956]; PIGA [PMID 8900170, 9463366, 10944123, 14527956, 16162815]; PIGC [PMID 8900170, 9463366, 10944123, 14527956, 16162815]; PIGH [PMID 8900170, 9463366, 10944123, 14527956, 16162815]; PIGP [PMID 8900170, 9463366, 10944123, 14527956, 16162815]; PIGQ [PMID 8900170, 9463366, 10944123, 14527956, 16162815]; PIGY [PMID 8900170, 9463366, 10944123, 14527956, 16162815]; PLA2G1B [PMID 14527956].